6-demethylmitomycin B (cpd35877) in ModelSEED biochemistry

formula C15H15N3O6, charge -2, mass 333.3; SMILES CC1=C([O-])C(=O)C2=C(C1=O)N1C[C@H]3[C@H](N3C)[C@]1(O)[C@H]2COC(=N)[O-]; InChIKey SSPKMGDJOCSPSC-YBQQBMQWSA-L

Synonyms: (1aS,8aR,8bS)-8-[(carbamoyloxy)methyl]-6,8a-dihydroxy-1,5-dimethyl-4,7-dioxo-1,1a,2,4,7,8,8a,8b-octahydroazireno[2',3':3,4]pyrrolo[1,2-a]indol-8-id-6-olate

MetaCyc CPD-17522; ChEBI 84952

Formed in:
- S-Adenosyl-homocysteine + mitomycin B => S-Adenosyl-L-methionine + H+ + 6-demethylmitomycin B (rxn45956)
Consumed in:
- S-Adenosyl-L-methionine + H+ + 6-demethylmitomycin B <=> S-Adenosyl-homocysteine + mitomycin B (rxn52023)
- 6-demethylmitomycin B => carbamoylated 9alpha-mitosane core (rxn59432)